Fatty acid biosynthesis in Corynebacterium striatum
Subsystem of iCstr1116FB23 (BioModels MODEL2304270004), a genome-scale metabolic model of Corynebacterium striatum. It holds 2 reactions and 3 genes.

1. Acetyl-CoA carboxylase (ACCOAC), EC 6.4.1.2
   Acetyl-CoA + ATP + Bicarbonate => ADP + H+ + Malonyl CoA + Phosphate  (default)
   Genes: I6I73_04550 or I6I73_04805

2. Fatty acid  CoA ligase  hexadecanoate (FACOAL160), EC 6.2.1.3
   ATP + CoA + Hexadecanoate (n-C16:0) => AMP + Palmitoyl-CoA (n-C16:0CoA) + Diphosphate  (default)
   Genes: I6I73_06180